Organism: Saccharomyces cerevisiae (strain ATCC 204508 / S288c) (Baker's yeast)

Sub-pathway: N-acetyl-alpha-D-glucosamine 1-phosphate from alpha-D-glucosamine 6-phosphate (route I)
Step 1 of 2: Glucosamine 6-phosphate N-acetyltransferase, gene GNA1 (YFL017C), UniProt P43577, EC 2.3.1.4
  D-glucosamine 6-phosphate + acetyl-CoA = N-acetyl-D-glucosamine 6-phosphate + CoA + H(+) [RHEA:10292] PMID:9867860
Step 2 of 2: Phosphoacetylglucosamine mutase, gene PCM1 (YEL058W), UniProt P38628, EC 5.4.2.3
  N-acetyl-alpha-D-glucosamine 1-phosphate = N-acetyl-D-glucosamine 6-phosphate [RHEA:23804] PMID:8174553
  Cofactors: Mg(2+)
  Location: Cytoplasm. Nucleus
  Function: Catalyzes the conversion of GlcNAc-6-P into GlcNAc-1-P during the synthesis of uridine diphosphate/UDP-GlcNAc, which is a biosynthetic precursor of chitin and also supplies the amino sugars for N-linked oligosaccharides of glycoproteins (PubMed:8174553). Also has phosphoglucomutase activity (PubMed:8119301).
  Evidence for the pathway: curator inference (PMID:8174553)

Sub-pathway: UDP-N-acetyl-alpha-D-glucosamine from N-acetyl-alpha-D-glucosamine 1-phosphate
Step 1 of 1: UDP-N-acetylglucosamine pyrophosphorylase, gene QRI1 (YDL103C), UniProt P43123, EC 2.7.7.23
  N-acetyl-alpha-D-glucosamine 1-phosphate + UTP + H(+) = UDP-N-acetyl-alpha-D-glucosamine + diphosphate [RHEA:13509] PMID:9603950
  Location: Cytoplasm
  Function: UDP-N-acetylglucosamine pyrophosphorylase that utilizes N-acetylglucosamine-1-phosphate as substrate (PubMed:9603950). Together with AGM1, is involved in the production of UDP-N-acetylglucosamine from N-acetylglucosamine-6-phosphate (PubMed:9603950).
  Evidence for the pathway: experimental (PMID:9603950)

Sub-pathway: alpha-D-glucosamine 6-phosphate from D-fructose 6-phosphate
Step 1 of 1: Glutamine--fructose-6-phosphate aminotransferase [isomerizing], gene GFA1 (YKL104C), UniProt P14742, EC 2.6.1.16
  D-fructose 6-phosphate + L-glutamine = D-glucosamine 6-phosphate + L-glutamate [RHEA:13237] PMID:15699032
  Function: Involved in amino sugar synthesis (formation of chitin, supplies the amino sugars of asparagine-linked oligosaccharides of glycoproteins).
Step 1 of 1: Putative glutamine--fructose-6-phosphate aminotransferase [isomerizing], gene YMR084W, UniProt A2P2R3, EC 2.6.1.16
  D-fructose 6-phosphate + L-glutamine = D-glucosamine 6-phosphate + L-glutamate [RHEA:13237]
  Function: Involved in amino sugar synthesis (formation of chitin, supplies the amino sugars of asparagine-linked oligosaccharides of glycoproteins).

Pathway: UDP-N-acetyl-alpha-D-glucosamine biosynthesis (nucleotide-sugar biosynthesis) in Saccharomyces cerevisiae (strain ATCC 204508 / S288c) (Baker's yeast).
